SusR2 regulon
Bacteroides stercoris ATCC 43183, RegPrecise 3

Biological process: Starch utilization
Regulator family: [Other]
Regulator locus tag: BACSTE_01927
Regulog: SusR2 - Bacteroidaceae
Regulator type: Transcription factor
Regulation mode: repressor
Size: 6 genes in 1 operons
Method: comparative genomics reconstruction; positions are relative to the first gene's start codon

Regulated operons:
- susC2-susD2-susE2-agaL-gaa-susB2. Sites: ATTTTTACTACTTTTTTAGT at -350 (score 6.1); TAAATCACTACTTTTTCACT at -273 (score 6.3). Genes: susC2 (BACSTE_01926): SusC2, outer membrane protein involved in starch binding; susD2 (BACSTE_01925): SusD2, outer membrane protein involved in starch binding; susE2 (BACSTE_01924): Outer membrane protein SusE2; agaL (BACSTE_01923): Alpha-galactosidase; gaa (BACSTE_01922): Glucan 1,3-alpha-glucosidase (EC 3.2.1.84); susB2 (BACSTE_01921): Alpha-glucosidase SusB2 (EC 3.2.1.20).
